A KEGG ortholog group

## Diseases
  Neurodevelopmental disorder with dysmorphic facies (H02535)

## Functional classification
  KEGG Orthology (KO) > Brite Hierarchies > Protein families: genetic information processing > Chromosome and associated proteins
  Chromosome and associated proteins > Eukaryotic type > Nucleosome assembly factors > Histone chaperones > FACT complex

This ortholog is FACT complex subunit SPT16.
KEGG ortholog K25639
Symbol: SUPT16H, SPT16

## Genes in model organisms
  Homo sapiens (human): SUPT16H
  Mus musculus (house mouse): Supt16
  Drosophila melanogaster (fruit fly): dre4
  Caenorhabditis elegans (nematode): spt-16
  Saccharomyces cerevisiae (budding yeast): SPT16
  Arabidopsis thaliana (thale cress): SPT16
  Rattus norvegicus (rat): Supt16h
  Danio rerio (zebrafish): supt16h
  Schizosaccharomyces pombe (fission yeast): spt16
  Oryza sativa japonica (Japanese rice): SPT16, 4352155

## Cross-references
  COG: COG5406

## References
  Orphanides G et al. The chromatin-specific transcription elongation factor FACT comprises human SPT16 and SSRP1 proteins. Nature 400:284-8 (1999) PMID:10421373
